Glycosphingolipid biosynthesis - globo series in Zea mays
Subsystem of Published model iRS1563, a genome-scale metabolic model of Zea mays. It holds 3 reactions and 9 genes.
The model file names no subsystems; reactions are grouped by the subsystem or pathway that their identifiers have in BiGG, VMH, KEGG or MetaCyc, so a group may be only a fragment of its pathway.

reaction | equation | compartment | EC | gene rule | PMID
R05963_c: R05963_c | H2O + Glycan (G00094_c) ⇌ N-Acetyl-D-galactosamine + Glycan (G00093_c) | cytoplasm | - | LOC103646858 [GRMZM2G141383] | -
R05961_c | H2O + Glycan (G00093_c) ⇌ alpha-D-Galactose + Glycan (G00092_c) | cytoplasm | - | LOC100281497 [GRMZM2G406603] and LOC100284999 [GRMZM2G079308] and LOC100283590 [GRMZM2G007489] and LOC100191192 [GRMZM2G143955] and LOC100284340 [GRMZM2G102878] and GRMZM2G407920 and GRMZM2G371620 | -
R05968_c: galactoside 2-alpha-L-fucosyltransferase / xyloglucan alpha-(1,2)-fucosyltransferase (FUT1) (FT1) | GDP-L-fucose + Glycan (G00097_c) ⇌ GDP + Glycan (G00099_c) | cytoplasm | - | (LOC103652733 [GRMZM2G370988] and LOC103652733 [GRMZM2G370988] and LOC103652733 [GRMZM2G370988] and LOC103652733 [GRMZM2G370988] and LOC103652733 [GRMZM2G370988] and LOC103652733 [GRMZM2G370988] and LOC103652733 [GRMZM2G370988] and LOC103652733 [GRMZM2G370988] and LOC103652733 [GRMZM2G370988] and LOC103652733 [GRMZM2G370988] and LOC103652733 [GRMZM2G370988]) or LOC103652733 [GRMZM2G370988] or LOC103652733 [GRMZM2G370988] | -

Genes: LOC100281497, LOC100284999, LOC100283590, LOC100191192, LOC100284340, GRMZM2G407920, GRMZM2G371620, LOC103646858, LOC103652733